Fezakinumab (USAN/INN)
KEGG drug D09615

[Properties]
Formula: C6408H9874N1706O2016S44
Exact mass: 144389.0276
Mol weight: 144478.13
Type: Peptide Monoclonal antibody
Sequence: (Heavy chain) QVQLVQSGAE VKKPGASVKV SCKASGYTFT NYYMHWVRQA PGQGLEWVGW INPYTGSAFY AQKFRGRVTM TRDTSISTAY MELSRLRSDD TAVYYCAREP EKFDSDDSDV WGRGTLVTVS SASTKGPSVF PLAPSSKSTS GGTAALGCLV KDYFPEPVTV SWNSGALTSG VHTFPAVLQS SGLYSLSSVV TVPSSSLGTQ TYICNVNHKP SNTKVDKKVE PKSCDKTHTC PPCPAPELLG GPSVFLFPPK PKDTLMISRT PEVTCVVVDV SHEDPEVKFN WYVDGVEVHN AKTKPREEQY NSTYRVVSVL TVLHQDWLNG KEYKCKVSNK ALPAPIEKTI SKAKGQPREP QVYTLPPSRE EMTKNQVSLT CLVKGFYPSD IAVEWESNGQ PENNYKTTPP VLDSDGSFFL YSKLTVDKSR WQQGNVFSCS VMHEALHNHY TQKSLSLSPG (Light chain) QAVLTQPPSV SGAPGQRVTI SCTGSSSNIG AGYGVHWYQQ LPGTAPKLLI YGDSNRPSGV PDRFSGSKSG TSASLAITGL QAEDEADYYC QSYDNSLSGY VFGGGTQLTV LGQPKAAPSV TLFPPSSEEL QANKATLVCL ISDFYPGAVT VAWKADSSPV KAGVETTTPS KQSNNKYAAS SYLSLTPEQW KSHRSYSCQV THEGSTVEKT VAPTECS (Disulfide bridge: H22-H96, H148-H204, H265-H325, H371-H429, H230-H'230, H233-H'233, L22-L90, L139-L198, H224-L216)

[Efficacy]
Anti-inflammatory disease

[Targets]
IL22

[Class]
Immunological agent
DG02019  Interleukin inhibitor

[Classification]
Drug groups > Immunological agent > DG02019  Interleukin inhibitor
Target-based classification of drugs > Cytokines and receptors > Cytokines > Interleukins > IL22

[Comment]
Treatment of inflammatory diseases

[Cross-references]
CAS: 1007106-86-6
PubChem: 124490355
